Heme O biosynthesis in Xylella fastidiosa (strain Temecula1 / ATCC 700964)

Class: Porphyrin-containing compound metabolism

Sub-pathway: heme O from protoheme
Step 1 of 1: Protoheme IX farnesyltransferase, gene cyoE (PD_0600), UniProt Q87DT0, EC 2.5.1.141
  heme b + (2E,6E)-farnesyl diphosphate + H2O = Fe(II)-heme o + diphosphate [RHEA:28070]
  Location: Cell inner membrane; Multi-pass membrane protein
  Function: Converts heme B (protoheme IX) to heme O by substitution of the vinyl group on carbon 2 of heme B porphyrin ring with a hydroxyethyl farnesyl side group.
  Evidence for the pathway: by sequence model
